Pathway: glycerol degradation via glycerol kinase pathway
Organism: Escherichia coli (strain K12 / MC4100 / BW2952)

Class: Polyol metabolism

Sub-pathway: sn-glycerol 3-phosphate from glycerol
Step 1 of 1: Glycerol kinase, gene glpK (BWG_3595), UniProt C5A093, EC 2.7.1.30
  glycerol + ATP = sn-glycerol 3-phosphate + ADP + H(+) [RHEA:21644]
  Regulation: Activity of this regulatory enzyme is affected by several metabolites. Allosterically and non-competitively inhibited by fructose 1,6-bisphosphate (FBP) and unphosphorylated phosphocarrier protein EIIA-Glc (III-Glc), an integral component of the bacterial phosphotransferase (PTS) system.
  Function: Key enzyme in the regulation of glycerol uptake and metabolism. Catalyzes the phosphorylation of glycerol to yield sn-glycerol 3-phosphate.
  Evidence for the pathway: by sequence model

Sub-pathway: glycerone phosphate from sn-glycerol 3-phosphate (anaerobic route)
Step 1 of 1: Anaerobic glycerol-3-phosphate dehydrogenase subunit B, gene glpB (BWG_2014), UniProt C4ZU83, EC 1.1.5.3
  a quinone + sn-glycerol 3-phosphate = dihydroxyacetone phosphate + a quinol [RHEA:18977]
  Cofactors: FMN
  Function: Conversion of glycerol 3-phosphate to dihydroxyacetone. Uses fumarate or nitrate as electron acceptor.
  Evidence for the pathway: by sequence model
